Pathway figure: Human Papillomaviruses Target the DNA Damage Repair and Innate Immune Response Pathways to Allow for Persistent Infection
Paper: Human Papillomaviruses Target the DNA Damage Repair and Innate Immune Response Pathways to Allow for Persistent Infection. Elona Gusho, et al. Viruses. 2021 Jul;13(7):1390. PMC8310235, F3
Automatic matches of the figure's words to Homo sapiens gene names (unchecked): EIF2A, MAVS, IRF3, CGAS, TBK1, IFI16, IRF9, STAT1, STAT2, TYK2

Caption: Host nucleic acid sensing pathways and targets of E6 and E7. A cartoon showing cytoplasmic nucleic acid sensors and their signaling cascades inducing type I IFN production and ISG expression that are targeted by E6 and E7 (left panel). A cartoon showing the effects of secreted IFNs on neighboring cells through activation of the JAK–STAT pathway leading to an antiviral state (right). HPV oncoproteins E6 and E7 manipulate these pathways at different stages, damping the innate immune response and establishing a persistent infection. (Created with BioRender.com, 24 June 2021).
